Trk receptor signaling mediated by PI3K and PLC-gamma (part 1 of 4)
Source: NCI Pathway Interaction Database, through Pathway Commons. Organism: Homo sapiens.
Genes (139): ABI1, ABI2, ADAP1, AGAP2, AKT1, AKT2, AKT3, APC, ARAP3, ARF6, ARFGAP1, ARHGEF4, BAD, BLK, BLNK, BRK1, BTK, CALM1, CALM2, CALM3, CAMK2A, CAMK4, CBL, CCND1, CD247, CD3D, CD3E, CD3G, CD4, CHN2, CNGA1, CNGA3, CNGB1, CNGB3, CREB1, CSNK1A1, CYFIP2, CYTH1, CYTH2, CYTH3, DOK1, EGR1, EPB41L1, EPS8, FGR, FKBP1A, FLNA, FOXO3, FYN, GAB1, GNAI1, GNAI2, GNAI3, GNAO1, GNAZ, GRAP2, GRB2, GSK3B, GSN, HCK, HLA-DRA, HLA-DRB1, HRAS, IFNG, IFNGR1, ITK, JAK1, JAK2, KIRREL1, KRAS, LAT, LCK, LCP2, LYN, MAPK1, MAPK3, MTOR, NCKAP1, NFATC2, NFATC3, NGF, NOS3, NPHS1, NPHS2, NRAS, NTRK1, ORAI1, PDGFB, PDGFRB, PDPK1, PIK3CA, PIK3R1, PLCB1, PLCB2, PLCB3, PLCG1, PLCG2, PPP3CB, PRKCA, PRKCB, PRKCD, PRKCE, PRKCG, PRKCH, PRKCQ, PRRT2, PTK2, PTK2B, RAC1, RASGRP1, RASGRP2, RRAS, SFN, SGK1, SH3BP2, SHC1, SOS1, SPHK1, SRC, STAT5A, SYK, TRAC, TRBC1, TRPC3, TRPC6, TRPV1, TRPV6, VAV1, VAV2, WASF1, WASF2, YES1, YWHAB, YWHAE, YWHAG, YWHAH, YWHAQ, YWHAZ, ZAP70
Small molecules (4): 1D-myo-inositol 1,4,5-trisphosphate; Ca ++; GTP; estrogen
The pairs below are inferred automatically from reactions and complexes. Any citations are for those, not for the pair itself.

Binary relations derived from the pathway's reactions:
Ca ++ affects CAMK2A [PMID 10777564, 12367511, 12482967, 12771126, 15363394, 16014732]; TRPC3 [PMID 10677043].
GTP affects CCND1 [PMID 11136977, 18187454]; TRPV1 [PMID 16319926].
estrogen affects AKT1 [PMID 9094314, 12538620, 15048073, 15339792, 15843522, 16894566 and 2 more].
AKT1 changes the state of BAD [PMID 9346240, 9381178, 9580112, 9636168, 9651683, 10082559 and 121 more]; FOXO3 [PMID 10102273, 10358075, 10910908, 10995739, 11154281, 11875118 and 90 more]; GSK3B [PMID 7980435, 8524413, 8985174, 9478990, 9582355, 9712142 and 361 more].
Each of BLK, FGR changes the state of ARFGAP1 [PMID 1708307, 8125934, 8316840, 8903320, 9115251, 9388229 and 14 more]; CALM1, CALM2, CALM3 [PMID 1708307, 8125934, 8316840, 8903320, 9115251, 9398617 and 16 more]; CHN2 [PMID 1708307, 8125934, 8316840, 8903320, 9115251, 9398617 and 14 more]; HRAS [PMID 1379346, 1708307, 7637786, 7684828, 7828890, 8125934 and 44 more]; KRAS [PMID 1708307, 8125934, 8316840, 8903320, 9115251, 9398617 and 16 more]; NFATC2 [PMID 1708307, 8125934, 8316840, 8903320, 9115251, 9398617 and 14 more]; NRAS [PMID 1379346, 1708307, 8125934, 8316840, 8903320, 9115251 and 24 more]; PRKCA [PMID 1708307, 8125934, 8316840, 8319594, 8486706, 8903320 and 22 more]; PRKCB, PRKCG [PMID 1708307, 8125934, 8316840, 8319594, 8903320, 9115251 and 16 more]; PRKCD [PMID 1708307, 7935392, 8125934, 8316840, 8319594, 8903320 and 21 more]; PRKCE [PMID 1708307, 7737351, 8125934, 8316840, 8319594, 8486706 and 20 more]; PRKCH [PMID 1708307, 8125934, 8316840, 8319594, 8903320, 9115251 and 14 more]; PRKCQ [PMID 1708307, 3919143, 8125934, 8316840, 8319594, 8903320 and 20 more]; PRRT2 [PMID 1708307, 8125934, 8316840, 8903320, 9115251, 9398617 and 15 more]; RASGRP1 [PMID 1708307, 8125934, 8316840, 8903320, 9115251, 9398617 and 15 more]; RASGRP2 [PMID 1708307, 8125934, 8316840, 8903320, 9115251, 9398617 and 15 more]; RRAS [PMID 1708307, 8125934, 8316840, 8903320, 9115251, 9228027 and 22 more]; TRPC3 [PMID 1708307, 8125934, 8316840, 8903320, 9115251, 9398617 and 14 more].
BLNK changes the state of ARFGAP1 [PMID 1319997, 1708307, 2558572, 3144974, 8125934, 8316840 and 21 more]; CALM1, CALM2, CALM3 [PMID 1319997, 1708307, 2558572, 3144974, 8125934, 8316840 and 23 more]; CHN2 [PMID 1319997, 1708307, 2558572, 3144974, 8125934, 8316840 and 21 more]; HRAS [PMID 1319997, 1379346, 1708307, 2558572, 3144974, 7637786 and 51 more]; KRAS [PMID 1319997, 1708307, 2558572, 3144974, 8125934, 8316840 and 23 more]; NFATC2 [PMID 1319997, 1708307, 2558572, 3144974, 8125934, 8316840 and 21 more]; NRAS [PMID 1319997, 1379346, 1708307, 2558572, 3144974, 8125934 and 31 more]; PRKCA [PMID 1319997, 1374290, 1376928, 1599430, 1705565, 1708307 and 48 more]; PRKCB [PMID 1319997, 1374290, 1376928, 1599430, 1705565, 1708307 and 39 more]; PRKCD [PMID 1319997, 1374290, 1376928, 1599430, 1705565, 1708307 and 38 more]; PRKCE [PMID 1319997, 1374290, 1376928, 1599430, 1705565, 1708307 and 38 more]; PRKCG [PMID 1319997, 1374290, 1376928, 1599430, 1705565, 1708307 and 35 more]; PRKCH [PMID 1319997, 1374290, 1376928, 1599430, 1705565, 1708307 and 32 more]; PRKCQ [PMID 1319997, 1374290, 1376928, 1599430, 1705565, 1708307 and 38 more]; PRRT2 [PMID 1319997, 1708307, 2558572, 3144974, 8125934, 8316840 and 22 more]; RASGRP1 [PMID 1319997, 1374290, 1376928, 1599430, 1705565, 1708307 and 40 more]; RASGRP2 [PMID 1319997, 1374290, 1376928, 1599430, 1705565, 1708307 and 34 more]; RRAS [PMID 1319997, 1708307, 2558572, 3144974, 8125934, 8316840 and 29 more]; TRPC3 [PMID 1319997, 1374290, 1376928, 1599430, 1705565, 1708307 and 36 more].
BTK changes the state of ARFGAP1 [PMID 1319997, 1708307, 2558572, 3144974, 8125934, 8316840 and 21 more]; CALM1, CALM2, CALM3 [PMID 1319997, 1708307, 2558572, 3144974, 8125934, 8316840 and 23 more]; CHN2 [PMID 1319997, 1708307, 2558572, 3144974, 8125934, 8316840 and 21 more]; HRAS [PMID 1319997, 1379346, 1708307, 2558572, 3144974, 7637786 and 51 more]; KRAS [PMID 1319997, 1708307, 2558572, 3144974, 8125934, 8316840 and 23 more]; NFATC2 [PMID 1319997, 1708307, 2558572, 3144974, 8125934, 8316840 and 21 more]; NRAS [PMID 1319997, 1379346, 1708307, 2558572, 3144974, 8125934 and 31 more]; PRKCA [PMID 1319997, 1374290, 1376928, 1599430, 1705565, 1708307 and 54 more]; PRKCB [PMID 1319997, 1374290, 1376928, 1599430, 1705565, 1708307 and 45 more]; PRKCD [PMID 1319997, 1374290, 1376928, 1599430, 1705565, 1708307 and 54 more]; PRKCE [PMID 1319997, 1374290, 1376928, 1599430, 1705565, 1708307 and 45 more]; PRKCG [PMID 1319997, 1374290, 1376928, 1599430, 1705565, 1708307 and 35 more]; PRKCH [PMID 1319997, 1374290, 1376928, 1599430, 1705565, 1708307 and 32 more]; PRKCQ [PMID 1319997, 1374290, 1376928, 1599430, 1705565, 1708307 and 47 more]; PRRT2 [PMID 1319997, 1708307, 2558572, 3144974, 8125934, 8316840 and 22 more]; RASGRP1 [PMID 1319997, 1374290, 1376928, 1599430, 1705565, 1708307 and 48 more]; RASGRP2 [PMID 1319997, 1374290, 1376928, 1599430, 1705565, 1708307 and 42 more]; RRAS [PMID 1319997, 1708307, 2558572, 3144974, 8125934, 8316840 and 29 more]; TRPC3 [PMID 1319997, 1374290, 1376928, 1599430, 1705565, 1708307 and 43 more].
CBL changes the state of ARFGAP1 [PMID 1708307, 8125934, 8316840, 8903320, 9115251, 9388229 and 14 more]; CALM1, CALM2, CALM3 [PMID 1708307, 8125934, 8316840, 8903320, 9115251, 9398617 and 16 more]; CHN2 [PMID 1708307, 8125934, 8316840, 8903320, 9115251, 9398617 and 14 more]; HRAS [PMID 1379346, 1708307, 7637786, 7684828, 7828890, 8125934 and 44 more]; KRAS [PMID 1708307, 8125934, 8316840, 8903320, 9115251, 9398617 and 16 more]; NFATC2 [PMID 1708307, 8125934, 8316840, 8903320, 9115251, 9398617 and 14 more]; NRAS [PMID 1379346, 1708307, 8125934, 8316840, 8903320, 9115251 and 24 more]; PRKCA [PMID 1334462, 1708307, 2196173, 8125934, 8316840, 8319594 and 26 more]; PRKCB [PMID 1334462, 1708307, 2196173, 8125934, 8316840, 8319594 and 20 more]; PRKCD [PMID 1334462, 1708307, 2196173, 7499357, 7935392, 8125934 and 34 more]; PRKCE [PMID 1334462, 1708307, 2196173, 7737351, 8125934, 8316840 and 25 more]; PRKCG [PMID 1708307, 8125934, 8316840, 8319594, 8903320, 9115251 and 16 more]; PRKCH [PMID 1708307, 8125934, 8316840, 8319594, 8903320, 9115251 and 14 more]; PRKCQ [PMID 1334462, 1708307, 2196173, 3919143, 8125934, 8316840 and 27 more]; PRRT2 [PMID 1708307, 8125934, 8316840, 8903320, 9115251, 9398617 and 15 more]; RASGRP1 [PMID 1334462, 1708307, 2196173, 8125934, 8316840, 8903320 and 21 more]; RASGRP2 [PMID 1334462, 1708307, 2196173, 8125934, 8316840, 8903320 and 21 more]; RRAS [PMID 1708307, 8125934, 8316840, 8903320, 9115251, 9228027 and 22 more]; TRPC3 [PMID 1334462, 1708307, 2196173, 8125934, 8316840, 8903320 and 19 more].
Each of CD247, CD3D, CD3E, CD3G changes the state of CALM1, CALM2, CALM3 [PMID 1883394, 8125934, 9846481, 10677043, 11287959, 11972023 and 13 more]; CAMK2A [PMID 1883394, 8125934, 9846481, 10677043, 10777564, 11287959 and 16 more]; CSNK1A1, NFATC3 [PMID 1883394, 8125934, 9630228, 9846481, 10677043, 11287959 and 11 more]; FKBP1A [PMID 1715244, 1883394, 8125934, 9846481, 10677043, 11287959 and 11 more]; MAPK1, MAPK3 [PMID 1330321, 1883394, 7898932, 7992057, 8125934, 8223433 and 84 more]; NFATC2 [PMID 1883394, 8125934, 9846481, 10677043, 10788511, 11030334 and 14 more]; NOS3 [PMID 1883394, 8125934, 9846481, 10677043, 11287959, 11972023 and 11 more]; PPP3CB [PMID 1883394, 8125934, 9846481, 10677043, 11287959, 11972023 and 11 more]; PRKCA [PMID 1883394, 8125934, 8486706, 8903320, 9296496, 9398617 and 21 more]; PRKCB [PMID 1883394, 8125934, 8903320, 9296496, 9846481, 10327068 and 16 more]; PRKCD [PMID 1883394, 8125934, 9846481, 10677043, 11171046, 11287959 and 12 more]; PRKCG [PMID 1883394, 8125934, 9296496, 9846481, 10677043, 11287959 and 12 more]; PRRT2 [PMID 1883394, 8125934, 9846481, 10677043, 11287959, 11532940 and 11 more]; PTK2B [PMID 1883394, 8125934, 9846481, 10677043, 11287959, 11972023 and 12 more]; PTK2 [PMID 1883394, 8125934, 9846481, 10583594, 10677043, 11287959 and 13 more]; RASGRP2 [PMID 1883394, 8125934, 9846481, 10677043, 10918068, 11287959 and 12 more]; SPHK1 [PMID 1883394, 8125934, 9846481, 10463951, 10677043, 11287959 and 11 more].
Each of CD4, CNGA3, CNGB3, FLNA, HLA-DRA, SH3BP2, TRAC, TRBC1 changes the state of CALM1, CALM2, CALM3 [PMID 1883394, 8125934, 9846481, 10677043, 11287959, 11972023 and 13 more]; CAMK2A [PMID 1883394, 8125934, 9846481, 10677043, 10777564, 11287959 and 16 more]; CSNK1A1, NFATC3 [PMID 1883394, 8125934, 9630228, 9846481, 10677043, 11287959 and 11 more]; FKBP1A [PMID 1715244, 1883394, 8125934, 9846481, 10677043, 11287959 and 11 more]; MAPK1, MAPK3 [PMID 1330321, 1883394, 7898932, 7992057, 8125934, 8223433 and 84 more]; NFATC2 [PMID 1883394, 8125934, 9846481, 10677043, 10788511, 11030334 and 14 more]; NOS3 [PMID 1883394, 8125934, 9846481, 10677043, 11287959, 11972023 and 11 more]; PPP3CB [PMID 1883394, 8125934, 9846481, 10677043, 11287959, 11972023 and 11 more]; PRKCA [PMID 1883394, 8125934, 8486706, 8903320, 9296496, 9398617 and 21 more]; PRKCB [PMID 1883394, 8125934, 8903320, 9296496, 9846481, 10327068 and 16 more]; PRKCD [PMID 1883394, 8125934, 9846481, 10677043, 11171046, 11287959 and 12 more]; PRKCG [PMID 1883394, 8125934, 9296496, 9846481, 10677043, 11287959 and 12 more]; PRRT2 [PMID 1883394, 8125934, 9846481, 10677043, 11287959, 11532940 and 11 more]; PTK2B [PMID 1883394, 8125934, 9846481, 10677043, 11287959, 11972023 and 12 more]; PTK2 [PMID 1883394, 8125934, 9846481, 10583594, 10677043, 11287959 and 11 more]; RASGRP2 [PMID 1883394, 8125934, 9846481, 10677043, 10918068, 11287959 and 12 more]; SPHK1 [PMID 1883394, 8125934, 9846481, 10463951, 10677043, 11287959 and 11 more].
Each of CNGA1, CNGB1 changes the state of CALM1 [PMID 1379636, 1883394, 2422346, 2457685, 2578616, 6122609 and 34 more]; CALM2, CALM3 [PMID 1883394, 8125934, 9846481, 10677043, 11287959, 11972023 and 13 more]; CAMK2A [PMID 1379636, 1883394, 2422346, 2457685, 2578616, 7682292 and 27 more]; CSNK1A1 [PMID 1883394, 8125934, 9630228, 9846481, 10677043, 11287959 and 11 more]; FKBP1A [PMID 1715244, 1883394, 8125934, 9846481, 10677043, 11287959 and 11 more]; MAPK1, MAPK3 [PMID 1330321, 1883394, 7898932, 7992057, 8125934, 8223433 and 84 more]; NFATC2 [PMID 1379636, 1883394, 2422346, 2457685, 2578616, 7682292 and 28 more]; NFATC3 [PMID 1379636, 1883394, 2422346, 2457685, 2578616, 7682292 and 25 more]; NOS3 [PMID 1883394, 8125934, 9846481, 10677043, 11287959, 11972023 and 11 more]; PPP3CB [PMID 1379636, 1883394, 2422346, 2457685, 2578616, 7682292 and 29 more]; PRKCA [PMID 1379636, 1883394, 2422346, 2457685, 2578616, 7682292 and 36 more]; PRKCB [PMID 1379636, 1883394, 2422346, 2457685, 2578616, 7682292 and 30 more]; PRKCD [PMID 1379636, 1883394, 2422346, 2457685, 2578616, 7682292 and 22 more]; PRKCG [PMID 1883394, 8125934, 9296496, 9846481, 10677043, 11287959 and 12 more]; PRRT2 [PMID 1883394, 8125934, 9846481, 10677043, 11287959, 11532940 and 11 more]; PTK2B [PMID 1883394, 8125934, 9846481, 10677043, 11287959, 11972023 and 12 more]; PTK2 [PMID 1883394, 8125934, 9846481, 10583594, 10677043, 11287959 and 11 more]; RASGRP2 [PMID 1379636, 1883394, 2422346, 2457685, 2578616, 7682292 and 27 more]; SPHK1 [PMID 1883394, 8125934, 9846481, 10463951, 10677043, 11287959 and 11 more].
FYN changes the state of ARFGAP1 [PMID 1708307, 8125934, 8316840, 8903320, 9115251, 9388229 and 14 more]; CALM1, CALM2, CALM3 [PMID 1708307, 8125934, 8316840, 8903320, 9115251, 9398617 and 16 more]; CHN2 [PMID 1708307, 8125934, 8316840, 8903320, 9115251, 9398617 and 15 more]; HRAS [PMID 1371879, 1377053, 1379346, 1569084, 1708307, 1721591 and 143 more]; KRAS [PMID 1371879, 1377053, 1569084, 1708307, 1721591, 1898771 and 121 more]; NFATC2 [PMID 1708307, 8125934, 8316840, 8903320, 9115251, 9398617 and 14 more]; NRAS [PMID 1371879, 1377053, 1379346, 1569084, 1708307, 1721591 and 127 more]; PRKCA [PMID 1334462, 1708307, 2196173, 8125934, 8316840, 8319594 and 26 more]; PRKCB [PMID 1334462, 1708307, 2196173, 8125934, 8316840, 8319594 and 20 more]; PRKCD [PMID 1334462, 1708307, 2196173, 7499357, 7935392, 8125934 and 35 more]; PRKCE [PMID 1334462, 1708307, 2196173, 7737351, 8125934, 8316840 and 25 more]; PRKCG [PMID 1708307, 8125934, 8316840, 8319594, 8903320, 9115251 and 16 more]; PRKCH [PMID 1708307, 8125934, 8316840, 8319594, 8903320, 9115251 and 14 more]; PRKCQ [PMID 1334462, 1708307, 2196173, 3919143, 8125934, 8316840 and 27 more]; PRRT2 [PMID 1708307, 8125934, 8316840, 8903320, 9115251, 9398617 and 15 more]; RASGRP1 [PMID 1334462, 1708307, 2196173, 8125934, 8316840, 8903320 and 21 more]; RASGRP2 [PMID 1334462, 1708307, 2196173, 8125934, 8316840, 8903320 and 21 more]; RRAS [PMID 1708307, 7997267, 8125934, 8316840, 8903320, 9032297 and 28 more]; TRPC3 [PMID 1334462, 1708307, 2196173, 8125934, 8316840, 8903320 and 19 more].
GAB1 changes the state of ABI1 [PMID 1374684, 1381348, 1652056, 2466336, 2833705, 7543144 and 163 more]; ABI2, WASF1 [PMID 1374684, 1381348, 1652056, 2466336, 2833705, 7543144 and 151 more]; ADAP1 [PMID 1652056, 7982920, 8052307, 9029085, 9307042, 9593664 and 24 more]; AKT1 [PMID 1374684, 1381348, 1652056, 2466336, 2833705, 7543144 and 193 more]; AKT2 [PMID 1374684, 1381348, 1652056, 2466336, 2833705, 7543144 and 149 more]; AKT3 [PMID 1374684, 1381348, 1652056, 2466336, 2833705, 7543144 and 144 more]; APC, ARHGEF4 [PMID 1652056, 7982920, 8052307, 9029085, 9307042, 9593664 and 24 more]; ARAP3 [PMID 1652056, 7982920, 8052307, 9029085, 9307042, 9593664 and 24 more]; ARF6 [PMID 1652056, 7982920, 8052307, 9029085, 9307042, 9593664 and 27 more]; BRK1, CYFIP2, NCKAP1, WASF2 [PMID 1374684, 1381348, 1652056, 2466336, 2833705, 7543144 and 159 more]; BTK [PMID 1374684, 1381348, 1652056, 2466336, 2833705, 7543144 and 159 more]; CYTH1 [PMID 1652056, 7982920, 8052307, 9029085, 9072969, 9307042 and 25 more]; CYTH2 [PMID 1652056, 7982920, 8052307, 9029085, 9072969, 9307042 and 27 more]; CYTH3 [PMID 1652056, 7982920, 8052307, 9029085, 9072969, 9307042 and 28 more]; DOK1 [PMID 1652056, 7982920, 8052307, 9029085, 9307042, 9593664 and 25 more]; EPS8 [PMID 1652056, 7982920, 8052307, 9029085, 9307042, 9593664 and 29 more]; GSN [PMID 1652056, 7982920, 8052307, 8744948, 9029085, 9307042 and 24 more]; HRAS [PMID 1549362, 1652056, 2116237, 2121370, 2833817, 7637787 and 55 more]; ITK [PMID 1374684, 1381348, 1652056, 2466336, 2833705, 7543144 and 147 more]; MTOR [PMID 1652056, 7982920, 8052307, 9029085, 9307042, 9593664 and 27 more]; PDPK1 [PMID 1374684, 1381348, 1652056, 2466336, 2833705, 7543144 and 147 more]; PIK3CA [PMID 1375946, 1381348, 1652056, 1718989, 7499247, 7513258 and 70 more]; RAC1 [PMID 1374684, 1381348, 1652056, 2466336, 2833705, 7479768 and 354 more]; SGK1 [PMID 1652056, 7982920, 8052307, 9029085, 9307042, 9593664 and 25 more]; SOS1 [PMID 1374684, 1381348, 1652056, 2466336, 2833705, 7543144 and 167 more]; VAV2 [PMID 1374684, 1381348, 1652056, 2466336, 2833705, 7543144 and 155 more].
Each of GNAI1, GNAI2, GNAI3, GNAO1, GNAZ changes the state of CALM1, CALM2, CALM3 [PMID 1883394, 8125934, 9846481, 10677043, 11287959, 11972023 and 13 more]; CAMK2A [PMID 1883394, 8125934, 9846481, 10677043, 10777564, 11287959 and 16 more]; CSNK1A1, NFATC3 [PMID 1883394, 8125934, 9630228, 9846481, 10677043, 11287959 and 11 more]; FKBP1A [PMID 1715244, 1883394, 8125934, 9846481, 10677043, 11287959 and 11 more]; MAPK1, MAPK3 [PMID 1330321, 1883394, 7898932, 7992057, 8125934, 8223433 and 84 more]; NFATC2 [PMID 1883394, 8125934, 9846481, 10677043, 10788511, 11030334 and 14 more]; NOS3 [PMID 1883394, 8125934, 9846481, 10376603, 10677043, 11029403 and 18 more]; PPP3CB [PMID 1883394, 8125934, 9846481, 10677043, 11287959, 11972023 and 11 more]; PRKCA [PMID 1883394, 8125934, 8486706, 8903320, 9296496, 9398617 and 21 more]; PRKCB [PMID 1883394, 8125934, 8903320, 9296496, 9846481, 10327068 and 16 more]; PRKCD [PMID 1883394, 8125934, 9846481, 10677043, 11171046, 11287959 and 12 more]; PRKCG [PMID 1883394, 8125934, 9296496, 9846481, 10677043, 11287959 and 12 more]; PRRT2 [PMID 1883394, 8125934, 9846481, 10677043, 11287959, 11532940 and 11 more]; PTK2B [PMID 1883394, 8125934, 9846481, 10677043, 11287959, 11972023 and 12 more]; PTK2 [PMID 1883394, 8125934, 9846481, 10583594, 10677043, 10753828 and 15 more]; RASGRP2 [PMID 1883394, 8125934, 9846481, 10677043, 10918068, 11287959 and 12 more]; SPHK1 [PMID 1883394, 8125934, 9846481, 10463951, 10677043, 11287959 and 11 more].
GRAP2 changes the state of ABI1 [PMID 1374684, 1381348, 1652056, 2466336, 2833705, 7543144 and 163 more]; ABI2, WASF1 [PMID 1374684, 1381348, 1652056, 2466336, 2833705, 7543144 and 151 more]; ADAP1 [PMID 1652056, 7982920, 8052307, 9029085, 9307042, 9593664 and 24 more]; AKT1 [PMID 1374684, 1381348, 1652056, 2466336, 2833705, 7543144 and 183 more]; AKT2 [PMID 1374684, 1381348, 1652056, 2466336, 2833705, 7543144 and 149 more]; AKT3 [PMID 1374684, 1381348, 1652056, 2466336, 2833705, 7543144 and 144 more]; APC, ARHGEF4 [PMID 1652056, 7982920, 8052307, 9029085, 9307042, 9593664 and 24 more]; ARAP3 [PMID 1652056, 7982920, 8052307, 9029085, 9307042, 9593664 and 24 more]; ARF6 [PMID 1652056, 7982920, 8052307, 9029085, 9307042, 9593664 and 27 more]; ARFGAP1 [PMID 1708307, 8125934, 8316840, 8903320, 9115251, 9388229 and 14 more]; BRK1, CYFIP2, NCKAP1, WASF2 [PMID 1374684, 1381348, 1652056, 2466336, 2833705, 7543144 and 159 more]; BTK [PMID 1374684, 1381348, 1652056, 2466336, 2833705, 7518558 and 157 more]; CALM1, CALM2, CALM3 [PMID 1708307, 8125934, 8316840, 8903320, 9115251, 9398617 and 16 more]; CHN2 [PMID 1708307, 8125934, 8316840, 8903320, 9115251, 9398617 and 14 more]; CYTH1 [PMID 1652056, 7982920, 8052307, 9029085, 9072969, 9307042 and 25 more]; CYTH2 [PMID 1652056, 7982920, 8052307, 9029085, 9072969, 9307042 and 27 more]; CYTH3 [PMID 1652056, 7982920, 8052307, 9029085, 9072969, 9307042 and 28 more]; DOK1 [PMID 1652056, 7982920, 8052307, 9029085, 9307042, 9593664 and 25 more]; EPS8 [PMID 1652056, 7982920, 8052307, 9029085, 9307042, 9593664 and 29 more]; GAB1 [PMID 1374684, 1381348, 1652056, 2466336, 2833705, 7543144 and 147 more]; GSN [PMID 1652056, 7982920, 8052307, 8744948, 9029085, 9307042 and 24 more]; HRAS [PMID 1379346, 1549362, 1652056, 1708307, 2116237, 2121370 and 106 more]; ITK [PMID 1652056, 7518558, 7982920, 8052307, 8629002, 8630736 and 29 more]; KRAS [PMID 1708307, 8125934, 8316840, 8903320, 9115251, 9398617 and 16 more]; MTOR [PMID 1652056, 7982920, 8052307, 9029085, 9307042, 9593664 and 27 more]; NFATC2 [PMID 1708307, 8125934, 8316840, 8903320, 9115251, 9398617 and 14 more]; NRAS [PMID 1379346, 1708307, 8125934, 8316840, 8903320, 9115251 and 24 more]; PDPK1 [PMID 1374684, 1381348, 1652056, 2466336, 2833705, 7543144 and 146 more]; PIK3CA [PMID 1652056, 7982920, 8052307, 9029085, 9307042, 9593664 and 23 more]; PRKCA [PMID 1334462, 1708307, 2196173, 7612269, 8034732, 8125934 and 31 more].
GRAP2 changes the state of PRKCB [PMID 1334462, 1708307, 2196173, 7612269, 8034732, 8125934 and 25 more]; PRKCD [PMID 1334462, 1708307, 2196173, 7499357, 7612269, 7935392 and 39 more]; PRKCE [PMID 1334462, 1708307, 2196173, 7612269, 7737351, 8034732 and 30 more]; PRKCG [PMID 1708307, 8125934, 8316840, 8319594, 8903320, 9115251 and 16 more]; PRKCH [PMID 1708307, 8125934, 8316840, 8319594, 8903320, 9115251 and 14 more]; PRKCQ [PMID 1334462, 1708307, 2196173, 3919143, 7612269, 8034732 and 32 more]; PRRT2 [PMID 1708307, 8125934, 8316840, 8903320, 9115251, 9398617 and 15 more]; RAC1 [PMID 1374684, 1381348, 1652056, 2466336, 2833705, 7543144 and 210 more]; RASGRP1 [PMID 1334462, 1708307, 2196173, 7612269, 8034732, 8125934 and 26 more]; RASGRP2 [PMID 1334462, 1708307, 2196173, 7612269, 8034732, 8125934 and 26 more]; RRAS [PMID 1708307, 8125934, 8316840, 8903320, 9115251, 9228027 and 22 more]; SGK1 [PMID 1652056, 7982920, 8052307, 9029085, 9307042, 9593664 and 25 more]; SOS1 [PMID 1374684, 1381348, 1652056, 2466336, 2833705, 7543144 and 156 more]; TRPC3 [PMID 1334462, 1708307, 2196173, 7612269, 8034732, 8125934 and 24 more]; VAV2 [PMID 1374684, 1381348, 1652056, 2466336, 2833705, 7543144 and 145 more].
GRB2 changes the state of ABI1 [PMID 1372019, 1374684, 1381348, 1652056, 2466336, 2833705 and 168 more]; ABI2, WASF1 [PMID 1372019, 1374684, 1381348, 1652056, 2466336, 2833705 and 156 more]; ADAP1 [PMID 1652056, 7982920, 8052307, 9029085, 9307042, 9593664 and 24 more]; AKT1 [PMID 1372019, 1374684, 1381348, 1652056, 2466336, 2833705 and 198 more]; AKT2 [PMID 1372019, 1374684, 1381348, 1652056, 2466336, 2833705 and 154 more]; AKT3 [PMID 1372019, 1374684, 1381348, 1652056, 2466336, 2833705 and 149 more]; APC, ARHGEF4 [PMID 1652056, 7982920, 8052307, 9029085, 9307042, 9593664 and 24 more]; ARAP3 [PMID 1652056, 7982920, 8052307, 9029085, 9307042, 9593664 and 24 more]; ARF6 [PMID 1652056, 7982920, 8052307, 9029085, 9307042, 9593664 and 27 more]; BRK1, CYFIP2, NCKAP1, WASF2 [PMID 1372019, 1374684, 1381348, 1652056, 2466336, 2833705 and 164 more]; BTK [PMID 1372019, 1374684, 1381348, 1652056, 2466336, 2833705 and 157 more]; CYTH1 [PMID 1652056, 7982920, 8052307, 9029085, 9072969, 9307042 and 25 more]; CYTH2 [PMID 1652056, 7982920, 8052307, 9029085, 9072969, 9307042 and 27 more]; CYTH3 [PMID 1652056, 7982920, 8052307, 9029085, 9072969, 9307042 and 28 more]; DOK1 [PMID 1652056, 7982920, 8052307, 9029085, 9307042, 9593664 and 26 more]; EPS8, SOS1 [PMID 1652056, 7982920, 8052307, 9029085, 9307042, 9593664 and 29 more]; GAB1 [PMID 1652056, 7982920, 8052307, 9029085, 9307042, 9593664 and 33 more]; GSN [PMID 1652056, 7982920, 8052307, 8744948, 9029085, 9307042 and 24 more]; HRAS [PMID 1371879, 1377053, 1379346, 1460037, 1532814, 1549362 and 247 more]; ITK [PMID 1652056, 7518558, 7982920, 8052307, 8629002, 8630736 and 29 more]; MTOR [PMID 1614535, 1652056, 7982920, 8052307, 9029085, 9307042 and 30 more]; PDPK1 [PMID 1372019, 1374684, 1381348, 1652056, 2466336, 2833705 and 151 more]; PIK3CA [PMID 1375946, 1381348, 1652056, 1718989, 7499247, 7513258 and 62 more]; PRKCD [PMID 1334462, 1374290, 1376928, 1599430, 1705565, 2011584 and 33 more]; RAC1 [PMID 1372019, 1374684, 1381348, 1652056, 2466336, 2833705 and 328 more]; SGK1 [PMID 1652056, 7982920, 8052307, 9029085, 9307042, 9593664 and 25 more]; TRPC3 [PMID 1334462, 1374290, 1376928, 1599430, 1705565, 2011584 and 21 more]; VAV2 [PMID 1372019, 1374684, 1381348, 1652056, 2466336, 2833705 and 150 more].
HCK changes the state of ARFGAP1 [PMID 1708307, 8125934, 8316840, 8903320, 9115251, 9388229 and 14 more]; CALM1, CALM2, CALM3 [PMID 1708307, 8125934, 8316840, 8903320, 9115251, 9398617 and 16 more]; CHN2 [PMID 1708307, 8125934, 8316840, 8903320, 9115251, 9398617 and 14 more]; HRAS [PMID 1379346, 1708307, 7637786, 7684828, 7828890, 8125934 and 44 more]; KRAS [PMID 1708307, 8125934, 8316840, 8903320, 9115251, 9398617 and 22 more]; NFATC2 [PMID 1708307, 8125934, 8316840, 8903320, 9115251, 9398617 and 14 more]; NRAS [PMID 1379346, 1708307, 8125934, 8316840, 8903320, 9115251 and 24 more]; PRKCA [PMID 1334462, 1708307, 2196173, 8125934, 8316840, 8319594 and 26 more]; PRKCB [PMID 1334462, 1708307, 2196173, 8125934, 8316840, 8319594 and 20 more]; PRKCD [PMID 1334462, 1708307, 2196173, 7499357, 7935392, 8125934 and 35 more]; PRKCE [PMID 1334462, 1708307, 2196173, 7737351, 8125934, 8316840 and 25 more]; PRKCG [PMID 1708307, 8125934, 8316840, 8319594, 8903320, 9115251 and 16 more]; PRKCH [PMID 1708307, 8125934, 8316840, 8319594, 8903320, 9115251 and 14 more]; PRKCQ [PMID 1334462, 1708307, 2196173, 3919143, 8125934, 8316840 and 27 more]; PRRT2 [PMID 1708307, 8125934, 8316840, 8903320, 9115251, 9398617 and 15 more]; RASGRP1 [PMID 1334462, 1708307, 2196173, 8125934, 8316840, 8903320 and 21 more]; RASGRP2 [PMID 1334462, 1708307, 2196173, 8125934, 8316840, 8903320 and 21 more]; RRAS [PMID 1708307, 8125934, 8316840, 8903320, 9115251, 9228027 and 22 more]; TRPC3 [PMID 1334462, 1708307, 2196173, 8125934, 8316840, 8903320 and 19 more].
HLA-DRB1 changes the state of CALM1, CALM2, CALM3 [PMID 1883394, 8125934, 9846481, 10677043, 11287959, 11972023 and 13 more]; CAMK2A [PMID 1883394, 8125934, 9846481, 10677043, 10777564, 11287959 and 16 more]; CSNK1A1, NFATC3 [PMID 1883394, 8125934, 9630228, 9846481, 10677043, 11287959 and 11 more]; FKBP1A [PMID 1715244, 1883394, 8125934, 9846481, 10677043, 11287959 and 11 more]; MAPK1, MAPK3 [PMID 1330321, 1883394, 7898932, 7992057, 8125934, 8223433 and 84 more]; NFATC2 [PMID 1883394, 8125934, 9846481, 10677043, 10788511, 11030334 and 14 more]; NOS3 [PMID 1883394, 8125934, 9846481, 10677043, 11287959, 11972023 and 11 more]; PPP3CB [PMID 1883394, 8125934, 9846481, 10677043, 11287959, 11972023 and 11 more]; PRKCA [PMID 1883394, 8125934, 8486706, 8903320, 9296496, 9398617 and 21 more]; PRKCB [PMID 1883394, 8125934, 8903320, 9296496, 9846481, 10327068 and 16 more]; PRKCD [PMID 1883394, 8125934, 9846481, 10677043, 11171046, 11287959 and 12 more]; PRKCG [PMID 1883394, 8125934, 9296496, 9846481, 10677043, 11287959 and 12 more]; PRRT2 [PMID 1883394, 8125934, 9846481, 10677043, 11287959, 11532940 and 11 more]; PTK2B [PMID 1883394, 8125934, 9846481, 10677043, 11287959, 11972023 and 12 more]; PTK2 [PMID 1883394, 8125934, 9388267, 9706149, 9755104, 9846481 and 22 more]; RASGRP2 [PMID 1883394, 8125934, 9846481, 10677043, 10918068, 11287959 and 12 more]; SPHK1 [PMID 1883394, 8125934, 9846481, 10463951, 10677043, 11287959 and 11 more].